A human signalling or metabolic network element (an asterisk marks a variant)

[Definition]
FGF23 -> (FGFR1+KL) -> ERK -> SGK1 -> WNK1/4 -> NCC -> (Na+,CL-)(cyto)

[Steps]
(1) FGF23 activates (FGFR1+KL).
(2) (FGFR1+KL) activates ERK (MAPK1, MAPK3).
(3) ERK activates SGK1.
(4) SGK1 activates WNK1/4 (WNK1, WNK4).
(5) WNK1/4 activates NCC (SLC12A3).
(6) NCC leads to (Na+,CL-)(cyto) (Sodium cation, Cl-).

[Metabolites]
Sodium cation (C01330)
Cl- (C00698)

[Genes]
FGF23; fibroblast growth factor 23 (GeneID 8074)
FGFR1; fibroblast growth factor receptor 1 (GeneID 2260)
KL; klotho (GeneID 9365)
MAPK1; mitogen-activated protein kinase 1 (GeneID 5594)
MAPK3; mitogen-activated protein kinase 3 (GeneID 5595)
SGK1; serum/glucocorticoid regulated kinase 1 (GeneID 6446)
WNK1; WNK lysine deficient protein kinase 1 (GeneID 65125)
WNK4; WNK lysine deficient protein kinase 4 (GeneID 65266)
SLC12A3; solute carrier family 12 member 3 (GeneID 6559)

Name of this network: FGF23-NCC/NPT signaling pathway
KEGG network element N01823, Homo sapiens
Type: Reference

[Network maps]
Hormone/cytokine signaling (nt06325)

[Pathways]
Parathyroid hormone synthesis, secretion and action (hsa04928)

[References]
Andrukhova O et al. Fgf23 and parathyroid hormone signaling interact in kidney and bone. Mol Cell Endocrinol 436:224-39 (2016) doi:10.1016/j.mce.2016.07.035
Agoro R et al. Osteocytic FGF23 and Its Kidney Function. Front Endocrinol (Lausanne) 11:592 (2020) doi:10.3389/fendo.2020.00592
Erben RG and Andrukhova O. FGF23-Klotho signaling axis in the kidney. Bone 100:62-68 (2017) doi:10.1016/j.bone.2016.09.010
Takashi Y and Fukumoto S. FGF23 beyond Phosphotropic Hormone. Trends Endocrinol Metab 29:755-767 (2018) doi:10.1016/j.tem.2018.08.006
